Relations of Homo sapiens OR13A1 in Comparative Toxicogenomics Database, through Pathway Commons
This database curates links between chemicals and genes. Its gene-to-gene pairs are inferred by rule, often only because both genes are linked to the same chemical, so the cited papers may not show a direct effect.

OR13A1 is affected by CGP 52608 [PMID 28238834]; benzo[a]pyrene [PMID 27901495]; butanal [PMID 26079696]; cadmium atom [PMID 35301059]; propanal [PMID 26079696].
OR13A1 is in a complex with RORA.